microRNA: hsa-let-7a-5p
Species: Homo sapiens
Database: miRTarBase
Content: experimentally tested microRNA to target interactions; genes are those of the organism named

Repressed targets with strong evidence (58):
- ABCC2 (ATP binding cassette subfamily C member 2): Luciferase reporter assay, Western blotting; PMID 31832574
- AGO1 (argonaute RISC component 1): Immunohistochemistry, Immunoprecipitaion, Luciferase reporter assay, Northern blot, qRT-PCR, Western blot (site gaaggcagaacgctgttacctca); PMID 23426184
- AGO4 (argonaute RISC component 4): Luciferase reporter assay (site GAUGCACUGGACUGAAUUUUUACCUCAA, UUGCAAAUACCUCAC); Luciferase reporter assay, Other; PMID 20144220
- ARG2 (arginase 2): Flow, Luciferase reporter assay, qRT-PCR, Western blot (site UAGGGAUAACACUGUCUACCUCA, UAGGGAUAACACUGUCUCAAGAA); PMID 26989813
- AURKA (aurora kinase A): Luciferase reporter assay, Western blotting, qRT-PCR (site AUAGGAACACGUGCUCUACCUCC); PMID 32849824
- AURKB (aurora kinase B): Luciferase reporter assay, Western blot (site UAACUGUUCCCUUAUCUGUUUUCUACCUCC, UAACUGUUCCCUUAUCUGUUUUC); PMID 23769985
- BMP2 (bone morphogenetic protein 2): Luciferase reporter assay, Western blotting; PMID 34228237
- BZW2 (basic leucine zipper and W2 domains 2): Luciferase reporter assay, Western blotting, qRT-PCR; PMID 33273832
- CASP3 (caspase 3): Luciferase reporter assay, Western blot (site AGAACCACUAUGAAGCUACCUCA, AGAACCACUAUGAAGCUACagaA); PMID 18758960
- CCND2 (cyclin D2): Luciferase reporter assay, qRT-PCR, Western blot (site UAUUCUUUACCUCA, UUCAUAAUACCUCA); qRT-PCR, Western blot; PMID 20418948, 26393798
- CCR7 (C-C motif chemokine receptor 7): Luciferase reporter assay, Northern blot, qRT-PCR, Western blot (site UCACCCCAAUCCCAGCUACCUCA); PMID 22251626
- CDC34 (cell division cycle 34, ubiquitin conjugating enzyme): Immunoblot, qRT-PCR, Western blot; PMID 21252116
- CDK6 (cyclin dependent kinase 6): Luciferase reporter assay, Western blot,  (site UAGGUUUAGGGAGUGUACCUCAG); Other, CLASH, Luciferase reporter assay, Western blot, ; PMID 24383407, 17699775
- CDKN1A (cyclin dependent kinase inhibitor 1A): Western blot; PMID 19818775
- CNTF (ciliary neurotrophic factor): ELISA, Luciferase reporter assay, qRT-PCR, Western blotting; PMID 31925656
- DICER1 (dicer 1, ribonuclease III): Luciferase reporter assay, Western blot, Northern blot (site UGCACUGUAACUAUAAUACCUCU, UGCACUGUAACUAUAACUCGAGA); PMID 18700235
- E2F2 (E2F transcription factor 2): Luciferase reporter assay, qRT-PCR, Western blot (site UGCCCCCGACUCUACCUC, AAAGGCCCUGCUACCUC); PMID 20418948
- EDN1 (endothelin 1): PAR-CLIP, luciferasereporterassay, qrt-pcr; PMID 33314303
- EGFR (epidermal growth factor receptor): Luciferase reporter assay; PMID 23032975
- EWSR1 (EWS RNA binding protein 1): Luciferase reporter assay, Microarray, qRT-PCR, Western blot; PMID 21853155
- EZH2 (enhancer of zeste 2 polycomb repressive complex 2 subunit): Luciferase reporter assay, qRT-PCR, Western blot (site CAUCUGCUACCUCC); PMID 22972404
- HAS2 (hyaluronan synthase 2): Luciferase reporter assay (site tTGTTTTGCCCTATATACCTCAC); PMID 22871741
- HMGA1 (high mobility group AT-hook 1): Luciferase reporter assay, qRT-PCR; Luciferase reporter assay, qRT-PCR, Western blot; qRT-PCR, Western blot; PMID 19179606, 22139073, 25846193
- HMGA2 (high mobility group AT-hook 2): qRT-PCR, Western blot, Luciferase reporter assay; Luciferase reporter assay; Luciferase reporter assay, Western blot, qRT-PCR; Luciferase reporter assay, qRT-PCR, Western blot; Immunofluorescence, Immunohistochemistry, Luciferase reporter assay, qRT-PCR, Western blot (site GCCAACGUUCGAUUUCUACCUCA); qRT-PCR, Western blot, Luciferase reporter assay, Other, CLASH, Immunofluorescence, Immunohistochemistry, PAR-CLIP, HITS-CLIP; PMID 17600087, 18083101, 17322030, 18413822, 19179606, 22139073, 24617339, 25884389, 20144549, 33550286
- HRAS (HRas proto-oncogene, GTPase): Luciferase reporter assay; Immunoblot, qRT-PCR, Western blot; Luciferase reporter assay (site AACUCUUCGAUCAAGCUACUUUA); Luciferase reporter assay, Immunoblot, qRT-PCR, Western blot, Other; PMID 18083101, 21252116, 24092860, 20005451
- IGF2 (insulin like growth factor 2): Luciferase reporter assay; PMID 17974952
- IGF2BP1 (insulin like growth factor 2 mRNA binding protein 1): Immunoblot, qRT-PCR, Western blot; PMID 21252116
- IL6 (interleukin 6): Luciferase reporter assay, qRT-PCR, Western blot (site GAAAGUGUAGGCUUACCUCA); PMID 19878981
- ITGB3 (integrin subunit beta 3): qRT-PCR, Luciferase reporter assay, Western blot; PMID 18679415
- KCNQ1OT1 (KCNQ1 opposite strand/antisense transcript 1): Luciferase reporter assay, Western blotting; PMID 34228237
- KRAS (KRas proto-oncogene, GTPase): Luciferase reporter assay, Microarray; Western blot; qRT-PCR, Western blot; Immunohistochemistry, Luciferase reporter assay, qRT-PCR, Western blot; Luciferase reporter assay, Microarray, Western blot, qRT-PCR, Other; PMID 15766527, 20033209, 16651716, 25955298, 18922928, 32651898
- KRT5 (keratin 5): Luciferase reporter assay, Western blotting (site CAAAUUUUGUUUUGGUUCUAACUACCUCCAGAAU); PMID 32965722
- LIN28A (lin-28 RNA binding posttranscriptional regulator A): B-globin reporter assay, Luciferase reporter assay, Microarray (site GAGUGCACAGCCAUAUUGAACUACCUCA); B-globin reporter assay, Luciferase reporter assay, Microarray, Immunoblot, Northern blot, Other; PMID 16495412, 33446221
- LIN28B (lin-28 RNA binding posttranscriptional regulator B): Western blot; PMID 26997273
- MAP4K4 (mitogen-activated protein kinase kinase kinase kinase 4): Luciferase reporter assay, qRT-PCR, Western blot; PMID 26197270
- MYC (MYC proto-oncogene, bHLH transcription factor): Western blot; qRT-PCR, Western blot; Western blot, qRT-PCR, Other, TRAP; PMID 20033209, 16651716, 20179807, 20144549
- NF2 (NF2, moesin-ezrin-radixin like (MERLIN) tumor suppressor): Luciferase reporter assay, Microarray, qRT-PCR, Western blot, Reporter assay;Other (site UACAAGAGAUUCUCCUGCCUCA, UAUAGGCGCUUUGCUCGAUGGA); Luciferase reporter assay, Microarray, qRT-PCR, Western blot, Other, Reporter assay;Other; PMID 17220301, 19815577
- NGF (nerve growth factor): ELISA, Luciferase reporter assay, qRT-PCR, Western blotting; PMID 31925656
- NKIRAS2 (NFKB inhibitor interacting Ras like 2): ELISA, qRT-PCR, Luciferase reporter assay, Western blot (site UCCUCUGGCCCCUCCUUCUUACCUCAGA); PMID 20351193
- NRAS (NRAS proto-oncogene, GTPase): Western blot; Luciferase reporter assay, Microarray; PMID 19110058, 15766527
- PAK1 (p21 (RAC1) activated kinase 1): Immunofluorescence, qRT-PCR, Western blot, Luciferase reporter assay; PMID 23339187
- PARP1 (poly(ADP-ribose) polymerase 1): Luciferase reporter assay, qRT-PCR, Western blot; PMID 28031413
- PKM (pyruvate kinase M1/2): qRT-PCR, Western blot; Immunohistochemistry, Luciferase reporter assay, qRT-PCR, Western blot; PMID 26745603, 28415668
- PRDM1 (PR/SET domain 1): Luciferase reporter assay (site UGUCAACAACAGUUACCUCA, UGUUCAACAACAGUUACCUCA); Immunohistochemistry, Luciferase reporter assay, qRT-PCR, Western blot (site UGUUCAACAACAGUUACCUCA); PMID 18583325, 20651244
- RAB40C (RAB40C, member RAS oncogene family): Immunohistochemistry, Luciferase reporter assay, qRT-PCR, Western blot (site 5'CACUGGUGCUCACCUCUACCUCC3'); PMID 21349817
- RAVER2 (ribonucleoprotein, PTB binding 2): Immunoprecipitaion, Luciferase reporter assay, Western blot; PMID 17637574
- RREB1 (ras responsive element binding protein 1): Luciferase reporter assay (site ACACUCAAGUGUCAGCUACCUCA); PMID 37596700
- RRM2 (ribonucleotide reductase regulatory subunit M2): qRT-PCR, Luciferase reporter assay, Western blot; Luciferase reporter assay (site UUUAAAACUGUGUAGCUACCUCA); PMID 23335963, 37596700
- SDHA (succinate dehydrogenase complex flavoprotein subunit A): Luciferase reporter assay, Immunohistochemistry (IHC), Immunofluorescence; PMID 33446221
- SNAP23 (synaptosome associated protein 23): Luciferase reporter assay, Immunohistochemistry (IHC), Immunofluorescence, qRT-PCR; PMID 33446221
- STAT3 (signal transducer and activator of transcription 3): qRT-PCR, Western blot; PMID 27932893
- TGFBR3 (transforming growth factor beta receptor 3): qRT-PCR, Western blot; PMID 27223264
- TNFAIP3 (TNF alpha induced protein 3): Luciferase reporter assay, Western blot; PMID 26110642
- TNFRSF10B (TNF receptor superfamily member 10b): qRT-PCR, Western blot; PMID 24120475
- TRIM71 (tripartite motif containing 71): Luciferase reporter assay, Reporter assay (site ACAACAUUGCUUAAGUCCUACCUCA, GAAGUGAUAAUUUCUAUCUACCUCA); Luciferase reporter assay; PMID 17890240, 18829576
- UHRF1 (ubiquitin like with PHD and ring finger domains 1): Luciferase reporter assay, qRT-PCR, Western blot (site UACCUC); PMID 26049093
- UHRF2 (ubiquitin like with PHD and ring finger domains 2): qRT-PCR, Western blot, Luciferase reporter assay; PMID 19818775
- WNT1 (Wnt family member 1): Immunofluorescence, Luciferase reporter assay, Western blot; PMID 27821157

Tested and not found to be a functional target (9):
- APP (amyloid beta precursor protein): Luciferase reporter assay; PMID 19110058
- CASP8 (caspase 8): Western blot; PMID 18758960
- CASP9 (caspase 9): Western blot; PMID 18758960
- E2F1 (E2F transcription factor 1): Western blot; PMID 19110058
- FOXA1 (forkhead box A1): Luciferase reporter assay; PMID 17890240
- MPL (MPL proto-oncogene, thrombopoietin receptor): Luciferase reporter assay; PMID 20445018
- NR1I2 (nuclear receptor subfamily 1 group I member 2): Luciferase reporter assay; PMID 17890240
- TMED7 (transmembrane p24 trafficking protein 7): Western blot; PMID 19818775
- VDR (vitamin D receptor): Luciferase reporter assay; PMID 17890240

Weak evidence from CLASH, PMID 23622248 (280):
ACAD8, ACTB, ACVR1B, ADSL, AGO2, AIDA, AKAP17A, ALDH7A1, AMPD2, ANGEL2, ANKRD17, ANO6, AOC2, ARID3B, ARL6IP6, ARRDC1-AS1, ARRDC3, ASCC3, ASPM, ATG4C, ATP2A2, ATP2B1, ATP6V1B2, ATXN2L, B4GALNT3,
BAZ1B, BAZ2A, BCAT1, BCL2L11, BCOR, BIRC6, BMPR1B, BNIP3L, BPTF, BRD10, BSDC1, BTBD1, BUD13, C1GALT1, C2CD4A, CAMK2D, CAND2, CARHSP1, CCNB2, CCNG1, CD276, CD2AP, CD55, CDC25B, CDC7,
CEP170B, CFL2, CLPB, CNBP, CNOT9, CNTRL, COPZ1, COX14, CRYBG3, CS, CSNK2A1, CTDP1, CYP2R1, DDX18, DEGS1, DENND11, DHX57, DHX9, DNAJC6, DPH5, DSC3, DYNC2H1, EEF2, EIF3C, ERN1,
EXPH5, F2R, FAM13C, FAM171A2, FARSA, FBXW2, FKBP8, FNDC3A, FNIP1, FOXJ3, G2E3, GADD45GIP1, GBF1, GCN1, GGPS1, GLUL, GORASP2, GP5, GPM6B, GPN1, GTF2I, GTF3C1, GTF3C5, H1-0, H1-3,
H2BC18, H2BC21, H4C4, HDAC5, HMGN2, HNRNPUL1, HOXA6, HOXB4, HOXC4, HSF2, HUWE1, IARS1, IFT56, ILKAP, INTS12, IPO7, ITM2B, IVD, JAZF1, JPH4, KCTD1, KDM6B, KPNA6, KRTAP19-1, LARP1,
LHFPL2, LILRB4, LIX1L, LMNA, LRRC37A2, LRRC42, LTA4H, MAP3K1, MAPK11, MCM3AP, MED13L, MEPCE, METTL6, MIB1, MRPL15, MRPS2, MRS2, MT-ATP6, MT-CO1, MT-CO2, MT-ND1, MT-ND2, MT-ND5, MTFR1L, MTHFD1,
MTUS1, MYO9A, NAA35, NCBP1, NDUFAF3, NDUFAF7, NDUFS2, NEU3, NFATC2IP, NID2, NIPBL, NKAPD1, NME4, NOLC1, NPC1, NPTX1, NUDT4, NUDT5, NUP58, ORAI2, OTULIN, PALD1, PAQR5, PAXBP1, PCIF1,
PDE4DIP, PEX14, PHF6, PHTF2, PIGN, PIK3R1, PLOD1, PNRC1, POU3F2, PPP2R2A, PREB, PSMA2, PTGES2, PTP4A1, QKI, RAB13, RAD21, RANBP2, RAVER1, RBFOX2, RBM6, RBMXL1, REPS1, RIOK3, RPL30,
RPL35A, RPL4, RPL9, RPS10, RPS13, RPS15A, RPS24, RPS3A, RPS4X, RPSA, S100PBP, SAMD4B, SAMTOR, SEL1L3, SESN1, SESN2, SETD7, SF3A1, SFSWAP, SHMT2, SIK1, SKA3, SLC35A4, SLC35C1, SLC35D4,
SMARCAD1, SMG7, SMPDL3B, SNRPC, SNX2, SNX6, SP1, SPATS2, SPTBN1, SRSF2, SYNPR, SYVN1, TAB2, TAF5, TAF5L, TAF9B, TARS1, TCERG1, TMEM165, TMEM39A, TMEM64, TMX2, TRAF7, TRIM5, TRIO,
TRRAP, TSPAN3, TTC22, UBA6, UBAP2, UBAP2L, UBE2Q1, UBE3C, UBOX5, UNK, UPP2, USP14, UTP4, VAV2, VGLL4, WDR46, WDR6, WIPI2, WWP2, ZC3H18, ZCCHC9, ZMYM3, ZNF260, ZNF264, ZNF555,
ZNF609, ZNF629, ZNF644, ZNF746, ZNF780A

Weak evidence from HITS-CLIP, PMID 19536157 (2):
- NAP1L1 (nucleosome assembly protein 1 like 1)
- PAFAH2 (platelet activating factor acetylhydrolase 2)

Weak evidence from HITS-CLIP, PMID 23313552 (16):
- ADH5 (alcohol dehydrogenase 5 (class III), chi polypeptide)
- AMD1 (adenosylmethionine decarboxylase 1)
- ATXN2 (ataxin 2)
- CHTOP (chromatin target of PRMT1)
- CTPS1 (CTP synthase 1)
- DNAJC28 (DnaJ heat shock protein family (Hsp40) member C28)
- EDEM3 (ER degradation enhancing alpha-mannosidase like protein 3)
- FPR1 (formyl peptide receptor 1)
- IPO9 (importin 9)
- KIAA1328 (KIAA1328)
- NHLRC2 (NHL repeat containing 2)
- POLR3D (RNA polymerase III subunit D)
- PRSS22 (serine protease 22)
- ZNF417 (zinc finger protein 417)
- ZNF443 (zinc finger protein 443)
- ZNF799 (zinc finger protein 799)

Weak evidence from HITS-CLIP, PMID 23706177 (23):
- ARL8B (ARF like GTPase 8B)
- BRI3BP (BRI3 binding protein)
- CDKAL1 (CDKAL1 threonylcarbamoyladenosine tRNA methylthiotransferase)
- COX6B1 (cytochrome c oxidase subunit 6B1)
- CPA4 (carboxypeptidase A4)
- DNAH9 (dynein axonemal heavy chain 9)
- DTX3L (deltex E3 ubiquitin ligase 3L)
- EIF4A3 (eukaryotic translation initiation factor 4A3)
- INTS7 (integrator complex subunit 7)
- ITGA3 (integrin subunit alpha 3)
- MTX3 (metaxin 3)
- PHACTR4 (phosphatase and actin regulator 4)
- PRIM2 (DNA primase subunit 2)
- RAB19 (RAB19, member RAS oncogene family)
- RFC2 (replication factor C subunit 2)
- SAR1A (secretion associated Ras related GTPase 1A)
- SLC19A3 (solute carrier family 19 member 3)
- SLC38A7 (solute carrier family 38 member 7)
- STAT2 (signal transducer and activator of transcription 2)
- ZFAND4 (zinc finger AN1-type containing 4)
- ZNF578 (zinc finger protein 578)
- ZNF584 (zinc finger protein 584)
- ZNF738 (zinc finger protein 738)

Weak evidence from HITS-CLIP, PMID 23824327 (3):
- FMO4 (flavin containing dimethylaniline monoxygenase 4)
- RWDD1 (RWD domain containing 1)
- ZNF556 (zinc finger protein 556)

Weak evidence from Microarray, qRT-PCR, PMID 17260024 (2):
BCL2, NFKB1

Weak evidence from Northern blot, PMID 24141620 (1):
DIS3L2

Weak evidence from PAR-CLIP, PMID 20371350 (15):
- VCF1 (VCP nuclear cofactor family member 1)
- EMILIN2 (elastin microfibril interfacer 2)
- C1orf21 (chromosome 1 open reading frame 21)
- ZBTB37 (zinc finger and BTB domain containing 37)
- SURF4 (surfeit 4)
- PEG10 (paternally expressed 10)
- BACH1 (BTB domain and CNC homolog 1)
- CALU (calumenin)
- PARP16 (poly(ADP-ribose) polymerase family member 16)
- THYN1 (thymocyte nuclear protein 1)
- GNG5 (G protein subunit gamma 5)
- TGOLN2 (trans-golgi network protein 2)
- ABHD17C (abhydrolase domain containing 17C, depalmitoylase)
- GOLGA4 (golgin A4)
- E2F6 (E2F transcription factor 6)

Weak evidence from PAR-CLIP, PMID 21572407 (45):
- ACTA1 (actin alpha 1, skeletal muscle)
- ADIPOR2 (adiponectin receptor 2)
- AKAP8 (A-kinase anchoring protein 8)
- ARIH1 (ariadne RBR E3 ubiquitin protein ligase 1)
- ASPNAT (aspartate N-acetyltransferase)
- BEND4 (BEN domain containing 4)
- C19orf47 (chromosome 19 open reading frame 47)
- CBX5 (chromobox 5)
- CCNT2 (cyclin T2)
- CDV3 (CDV3 homolog)
- COLEC12 (collectin subfamily member 12)
- DNAL1 (dynein axonemal light chain 1)
- DUSP1 (dual specificity phosphatase 1)
- ECHDC1 (ethylmalonyl-CoA decarboxylase 1)
- EPHA4 (EPH receptor A4)
- FAM222B (family with sequence similarity 222 member B)
- FBXL20 (F-box and leucine rich repeat protein 20)
- HAND1 (heart and neural crest derivatives expressed 1)
- HASPIN (histone H3 associated protein kinase)
- IGF2BP3 (insulin like growth factor 2 mRNA binding protein 3)
- LRIG3 (leucine rich repeats and immunoglobulin like domains 3)
- MAPK6 (mitogen-activated protein kinase 6)
- MCF2L2 (MCF.2 cell line derived transforming sequence-like 2)
- MSI2 (musashi RNA binding protein 2)
- MXD1 (MAX dimerization protein 1)
- NAA30 (N-alpha-acetyltransferase 30, NatC catalytic subunit)
- PDZD8 (PDZ domain containing 8)
- PEX11B (peroxisomal biogenesis factor 11 beta)
- PGRMC1 (progesterone receptor membrane component 1)
- PLEKHA3 (pleckstrin homology domain containing A3)
- PM20D2 (peptidase M20 domain containing 2)
- PMPCA (peptidase, mitochondrial processing subunit alpha)
- PRORP (protein only RNase P catalytic subunit)
- RAD18 (RAD18 E3 ubiquitin protein ligase)
- RBM12B (RNA binding motif protein 12B)
- SALL3 (spalt like transcription factor 3)
- SLC16A9 (solute carrier family 16 member 9)
- SUOX (sulfite oxidase)
- TXLNA (taxilin alpha)
- TXLNG (taxilin gamma)
- UBXN2B (UBX domain protein 2B)
- USP38 (ubiquitin specific peptidase 38)
- ZNF200 (zinc finger protein 200)
- ZNF460 (zinc finger protein 460)
- ZNF611 (zinc finger protein 611)

Weak evidence from PAR-CLIP, PMID 22012620 (5):
OPRL1, WASL, LEFTY1, SOD2, RRAD

Weak evidence from PAR-CLIP, PMID 22100165 (6):
- ZNF774 (zinc finger protein 774)
- FMNL3 (formin like 3)
- KIF27 (kinesin family member 27)
- ANKRD46 (ankyrin repeat domain 46)
- ATP6V1G1 (ATPase H+ transporting V1 subunit G1)
- COXFA4P1 (COXFA4 pseudogene 1)

Weak evidence from PAR-CLIP, PMID 22291592 (4):
SLC12A7, PLEKHO1, TBC1D19, SNX17

Weak evidence from PAR-CLIP, PMID 23446348 (24):
- NCKIPSD (NCK interacting protein with SH3 domain)
- SMC1A (structural maintenance of chromosomes 1A)
- NUP155 (nucleoporin 155)
- RDX (radixin)
- ZCCHC3 (zinc finger CCHC-type containing 3)
- ESPL1 (extra spindle pole bodies like 1, separase)
- CD59 (CD59 molecule (CD59 blood group))
- ZNF566 (zinc finger protein 566)
- C1orf210 (chromosome 1 open reading frame 210)
- YOD1 (YOD1 deubiquitinase)
- IKZF3 (IKAROS family zinc finger 3)
- FZD9 (frizzled class receptor 9)
- TRMO (tRNA methyltransferase O)
- TSLIG1 (tRNA splicing ligase complex subunit 1)
- ONECUT2 (one cut homeobox 2)
- COIL (coilin)
- IGDCC4 (immunoglobulin superfamily DCC subclass member 4)
- DVL3 (dishevelled segment polarity protein 3)
- FERRY3 (FERRY endosomal RAB5 effector complex subunit 3)
- DIABLO (diablo IAP-binding mitochondrial protein)
- FIGN (fidgetin, microtubule severing factor)
- AK4 (adenylate kinase 4)
- DNA2 (DNA replication helicase/nuclease 2)
- STK4 (serine/threonine kinase 4)

Weak evidence from PAR-CLIP, PMID 23592263 (86):
ABT1, ACOT9, AHCYL2, AHR, AP1S1, AREL1, ARID3A, ATG12, ATG9A, ATP6V1F, ATXN7L3, ATXN7L3B, BZW1, C19orf53, C1RL, CCND1, CEP120, COL8A1, CRY2, DISC1, EFHD2, EIF4G2, FAM43A, FXN, GABPB1,
GLO1, GRPEL2, H2BC12, HERPUD1, ICOSLG, IFNLR1, IGF1R, KCTD21, KIAA0930, KLHDC8B, KREMEN1, LIMD2, LRRC20, LYN, MAP2K7, MDM4, MEIS3P1, MIEF1, MLLT10, MRPL12, NAA20, NOA1, NOM1, NR6A1, NUCB2,
OPA3, OTULINL, PCGF3, PDP2, PGM2L1, PLAGL2, PLXND1, PMAIP1, POFUT3, POLR2D, PPP1R15B, QDPR, RABL2A, RABL2B, RHD, RIMOC1, RNF144B, RRM1, SACK1G, SLC11A2, SOCS1, SYNJ2BP, THEM6, TMED5, TMTC3,
TNFSF9, TSC22D2, TUBB2A, VCL, YAE1, YWHAZ, ZBTB5, ZC3HAV1L, ZNF28, ZNF587, ZNF8

Weak evidence from PAR-CLIP, PMID 24398324 (25):
- MFSD8 (major facilitator superfamily domain containing 8)
- H2BC5 (H2B clustered histone 5)
- MBD2 (methyl-CpG binding domain protein 2)
- RAB11FIP4 (RAB11 family interacting protein 4)
- RNF44 (ring finger protein 44)
- KMT2D (lysine methyltransferase 2D)
- STRN (striatin)
- SLC10A7 (solute carrier family 10 member 7)
- RNFT1 (ring finger protein, transmembrane 1)
- SDR42E1 (short chain dehydrogenase/reductase family 42E, member 1)
- GGA3 (golgi associated, gamma adaptin ear containing, ARF binding protein 3)
- SMCR8 (SMCR8-C9orf72 complex subunit)
- ACER2 (alkaline ceramidase 2)
- CELF1 (CUGBP Elav-like family member 1)
- NCOA3 (nuclear receptor coactivator 3)
- NHLRC3 (NHL repeat containing 3)
- KPNA5 (karyopherin subunit alpha 5)
- SEMA4C (semaphorin 4C)
- SLC5A6 (solute carrier family 5 member 6)
- CLDN12 (claudin 12)
- NSD1 (nuclear receptor binding SET domain protein 1)
- CEP135 (centrosomal protein 135)
- PDE12 (phosphodiesterase 12)
- SUMO1 (small ubiquitin like modifier 1)
- PLCG2 (phospholipase C gamma 2)

Weak evidence from PAR-CLIP, PMID 26701625 (26):
TOMM40L ERO1A PBX2 TUBB4A POTEM MARS2 MYO18A TRAPPC10 POTEG POLL MARCKSL1 DYRK3 PDLIM5 CRX GPAT4 MIDN MEF2D GATM PLD3 CASTOR2 FNDC9 CXCL8 SOCS7 SYT1 KIAA1143
RHBDF2

Weak evidence from PAR-CLIP, PMID 27292025 (10):
- PDGFB (platelet derived growth factor subunit B)
- TMED4 (transmembrane p24 trafficking protein 4)
- STX3 (syntaxin 3)
- AQP6 (aquaporin 6)
- PRR5-ARHGAP8 (PRR5-ARHGAP8 readthrough)
- MAGEA12 (MAGE family member A12)
- MAGEA3 (MAGE family member A3)
- USP47 (ubiquitin specific peptidase 47)
- IL6R (interleukin 6 receptor)
- MAGEA6 (MAGE family member A6)

Weak evidence from qRT-PCR, PMID 17942906 (9):
EGR3, NEFM, ZFP36L1, THBS1, MEIS1, SLC20A1, AMMECR1, HNRNPDL, TUSC2

Weak evidence from qRT-PCR, PMID 26348204 (1):
- USP35 (ubiquitin specific peptidase 35)
